Precision Medicine Highlights Dysregulation of the CDK4/6 Cell Cycle Regulatory Pathway in Pediatric, Adolescents and Young Adult Sarcomas
Precision Medicine Highlights Dysregulation of the CDK4/6 Cell Cycle Regulatory Pathway in Pediatric, Adolescents and Young Adult Sarcomas. Farinaz Barghi, et al. Cancers (Basel). 2022 Aug;14(15):3611. PMC9331212, F1

Targeting dysregulation of Cyclin D–CDK4/6 axis by CDK4/6 inhibition. Cyclin D-CDK4/6-mediated RB phosphorylation occurs upon activation of Cyclin D-CDK4/6 complex in response to extracellular signals such as stimulatory mitogens, leading to ensuing cell cycle progression. Initially, upon Cyclin D-CDK4/6-mediated RB phosphorylation, RB affinity to E2F is reduced, promoting transcription of genes such as Cyclin E2. Subsequently, the Cyclin E2-CDK2 complex hyperphosphorylates RB, which induces full dissociation of the RB-E2F complex and transcription of genes encoding proteins playing critical roles in the next phases of the cell cycle. The p16INK4A (p16) tumor suppressor encoded by CDKN2A directly binds to CDK4/6 and inhibits the formation of the Cyclin D-CDK4/6 complex and prevents Cyclin D-CDK4/6-mediated RB phosphorylation. A dysregulated Cyclin D–CDK4/6 axis, which leads to uncontrolled cell proliferation, can be inhibited by CDK4/6 inhibitors. Chronic inhibition of CDK4/6 can trigger the upregulation of PI3K and MAPK pathways to compensate for inhibitory effects of CDK4/6 inhibitors on cell cycle progression by activation of D type cyclins. Dual inhibition of CDK4/6 and PI3K/mTOR or MEK may be an efficient combination treatment to prevent the compensatory effect of the PI3K or MAPK pathways on the development of CDK4/6 inhibitor resistance.

Candidate Homo sapiens genes, from OCR of the figure and alias matching: CCND2, CCND1, CCND3, MTOR, CDK4, CDK6, CDK2, CCNE2
Candidate Mus musculus genes, from OCR of the figure and alias matching: ras, Ccnd2, Ccnd1, Ccnd3, Mtor, Cdk4, Cdk6, Cdk2, Ccne2
